Automatic matches of the figure's words to Homo sapiens gene names (unchecked): ACY1, FAS, INHA

Caption: The PpsB product and the proposed interaction between the PDIM and FAS-II pathways. The asterisk indicate the diol functionality present in the PpsB product that would be retained in fatty acids elongated by the FAS-II pathway.
Paper: A Novel Interaction Linking the FAS-II and Phthiocerol Dimycocerosate  (PDIM) Biosynthetic  Pathways. Nicole A. Kruh, et al. J Biol Chem. 2008 Nov 14;283(46):31719-31725. PMC2581553, F7
Pathway figure: The PpsB product and the proposed interaction between the PDIM and  FAS-II pathways
